A biochemical reaction

[Equation]
L-Rhamnose + NADP+ <=> L-Rhamnono-1,4-lactone + NADPH + H+

[Compounds]
* NADPH (C00005, C21H30N7O17P3)
* NADP+ (C00006, C21H29N7O17P3)
* H+ (C00080, H)
* L-Rhamnose (C00507, C6H12O5)
* L-Rhamnono-1,4-lactone (C02991, C6H10O5)

[Substrate-product pairs]
* NADPH / NADP+ (RC00001)
* L-Rhamnose / L-Rhamnono-1,4-lactone (RC00161)

[Pathways]
* Fructose and mannose metabolism (map00051)
* Metabolic pathways (map01100)
* Microbial metabolism in diverse environments (map01120)

This reaction is L-rhamnose:NADP+ 1-oxidoreductase.
KEGG reaction R10788

[Enzymes]
* L-rhamnose 1-dehydrogenase (NADP+) (EC 1.1.1.377)
* L-rhamnose 1-dehydrogenase [NAD(P)+] (EC 1.1.1.378)

[Orthologs]
* L-rhamnose 1-dehydrogenase (LRA1, K18337)

[Cross-references]
* RHEA: 42671
